Dipyridamole
organism not stated, Comparative Toxicogenomics Database, MeSH D004176

Dipyridamole results in decreased activity of protein:
- SLC29A1, SLC29A2 (PMID 10366666)
- PDE5A (PMID 16621444)

Effects on cell and tissue processes:
- Dipyridamole inhibits the reaction [APP protein alternative form promotes the reaction [EDN1 protein results in increased vasoconstriction]], in Aorta (PMID 10222124)
- Dipyridamole results in increased vasodilation, in Coronary Vessels, Arteries (PMID 8160685)
